MNXR180500: Glutamyl-tRNA Reductase

Reaction: diphosphate + (S)-4-amino-5-oxopentanoate + NADP(+) + AMP = H(+) + ATP + NADPH + L-glutamate
Mass and charge balanced.
EC numbers: 1.2.1.70 (glutamyl-tRNA reductase); 6.1.1.17 (glutamate--tRNA ligase)

The same reaction in each source database:
- ModelSEED rxn34011 (Glutamyl-tRNA Reductase; JM_Cre_404): 8 ATP + 8 NADPH + 8 L-Glutamate = 8 NADP + 8 PPi + 8 AMP + 8 L-Glutamate1-semialdehyde
